# putative xylitol transport system permease protein
KEGG ortholog K17206
Symbol: xltB

[Pathways]
- ABC transporters (map02010)

[Functional classification]
- KEGG Orthology (KO) > Brite Hierarchies > Protein families: signaling and cellular processes > Transporters
- Transporters > ABC transporters, prokaryotic type > Saccharide, polyol, and lipid transporters > Putative xylitol transporter

[Cross-references]
- COG: COG1172
- TC: 3.A.1.2.15

[References]
- Rodionov DA et al. Genomic encyclopedia of sugar utilization pathways in the Shewanella genus. BMC Genomics 11:494 (2010) doi:10.1186/1471-2164-11-494
